Organism: Homo sapiens
Type: enzyme
Location: Membrane; Multi-pass membrane protein (Potential)
General function: Involved in hydrogen ion transmembrane transporter activity
Specific function: Vacuolar ATPase is responsible for acidifying a variety of intracellular compartments in eukaryotic cells
Domains: ATP_synt_H (PF05493)

Associated metabolites
Adenosine triphosphate; ADP; Phosphate; Water

Gene Ontology
Component: macromolecular complex; protein complex; proton-transporting v-type atpase, v0 domain; proton-transporting two-sector atpase complex, proton-transporting domain
Function: transmembrane transporter activity; substrate-specific transmembrane transporter activity; ion transmembrane transporter activity; cation transmembrane transporter activity; inorganic cation transmembrane transporter activity; monovalent inorganic cation transmembrane transporter activity; hydrogen ion transmembrane transporter activity; transporter activity
Process: atp biosynthetic process; energy coupled proton transport, against electrochemical gradient; atp hydrolysis coupled proton transport; atp synthesis coupled proton transport; proton transport; metabolic process; nitrogen compound metabolic process; cellular nitrogen compound metabolic process; nucleobase, nucleoside, nucleotide and nucleic acid metabolic process; nucleobase, nucleoside and nucleotide metabolic process; nucleoside phosphate metabolic process; nucleotide metabolic process; hydrogen transport; purine nucleotide metabolic process; purine nucleotide biosynthetic process; purine nucleoside triphosphate biosynthetic process; purine ribonucleoside triphosphate biosynthetic process; establishment of localization; transport

References
PMID 14702039, PMID 17974005, PMID 17350184

Protein: V-type proton ATPase subunit e 2 (gene ATP6V0E2, UniProt Q8NHE4, HMDBP09532, locus 7q36.1); also called Lysosomal 9 kDa H(+)-transporting ATPase V0 subunit e2, V-ATPase subunit e 2, Vacuolar proton pump subunit e 2